Drug: Sparteine (INN)
KEGG drug D01041

## Properties
- Formula: C15H26N2
- Exact mass: 234.2096
- Mol weight: 234.3803
- Source: Sarothmus scoparius

## Efficacy
- Antiarrhythmic, Oxytocic, Sodium channel blocker

## Targets
- SCN1A
- SCN2A
- SCN3A
- SCN4A
- SCN5A
- SCN8A
- SCN9A
- SCN10A
- SCN11A

## Pathways of the targets
- Adrenergic signaling in cardiomyocytes (hsa04261)
- Dopaminergic synapse (hsa04728)

## Metabolism
- Enzyme: CYP2D6

## Interactions
- DDI search

## Class
- Cardiovascular agent
- DG01653  Antiarrhythmics
- DG01652  Class I antiarrhythmic agent
- DG01649  Class Ia antiarrhythmic agent
- Metabolizing enzyme substrate
- DG01644  CYP2D6 substrate

## Classification
- Anatomical Therapeutic Chemical (ATC) classification > C CARDIOVASCULAR SYSTEM > C01 CARDIAC THERAPY > C01B ANTIARRHYTHMICS, CLASS I AND III > C01BA Antiarrhythmics, class Ia > C01BA04 Sparteine
- Drug groups > Cardiovascular agent > DG01653  Antiarrhythmics > DG01652  Class I antiarrhythmic agent > DG01649  Class Ia antiarrhythmic agent > DG00195  Sparteine
- Drug groups > Metabolizing enzyme substrate > DG01644  CYP2D6 substrate > DG00195  Sparteine
- Target-based classification of drugs > Ion channels > Voltage-gated ion channels > Sodium channels > SCN1A
- Target-based classification of drugs > Ion channels > Voltage-gated ion channels > Sodium channels > SCN2A
- Target-based classification of drugs > Ion channels > Voltage-gated ion channels > Sodium channels > SCN3A
- Target-based classification of drugs > Ion channels > Voltage-gated ion channels > Sodium channels > SCN4A
- Target-based classification of drugs > Ion channels > Voltage-gated ion channels > Sodium channels > SCN5A
- Target-based classification of drugs > Ion channels > Voltage-gated ion channels > Sodium channels > SCN8A
- Target-based classification of drugs > Ion channels > Voltage-gated ion channels > Sodium channels > SCN9A
- Target-based classification of drugs > Ion channels > Voltage-gated ion channels > Sodium channels > SCN10A
- Target-based classification of drugs > Ion channels > Voltage-gated ion channels > Sodium channels > SCN11A
- Drug metabolizing enzymes and transporters [br08309.html] > Drug metabolizing enzymes

## Comment
- Alkaloid
- Same as: C10783
- ATC code: C01BA04
- Chemical structure group: DG00195

## Cross-references
- CAS: 90-39-1
- PubChem: 7848104
- ChEBI: 28827
- LigandBox: D01041
- NIKKAJI: J4.317F
